Signed pathway graph from BioCarta. Organism: Homo sapiens.

ATP promotes (+) degradation (process)
ubiquitin promotes (+) degradation (process)
PA28 Proteasome is a complex of PA-28 Activator, 20S Proteasome
Substrate activates or gives rise to (+) UBE2A; Substrate/ubiquitin
PA700 Activator is a complex of PA700 base, PA700 lid
26S Proteasome is a complex of PA700 Activator, 20S Proteasome
26S Proteasome promotes (+) degradation (process)
Hybrid Proteasome is a complex of PA700 Activator, PA-28 Activator, 20S Proteasome
UBE3A activates or gives rise to (+) Substrate/ubiquitin
E1/ubiquitin is a complex of ubiquitin, UBE1, ATP
E1/ubiquitin activates or gives rise to (+) UBE1; E2/ubiquitin
E2/ubiquitin activates or gives rise to (+) UBE2A; Substrate/ubiquitin
Substrate/ubiquitin promotes (+) degradation (process)
UBE2A activates or gives rise to (+) UBE1; E2/ubiquitin
ADP is released or formed from ubiquitin, UBE1, ATP
ADP promotes (+) degradation (process)

Genes (3): UBA1, UBE2A, UBE3A

Pathway: proteasome complex